# Evadol hydrochloride
KEGG compound C15360
Also called: 2-Amino-1,2-bis(p-methoxyphenyl)ethanol hydrochloride; beta-Amino-4-methoxy-alpha-(4-methoxyphenyl)benzeneethanol hydrochloride

[Properties]
Formula: C16H19NO3. HCl
Exact mass: 309.1132
Mol weight: 309.7879

[Cross-references]
CAS: 5934-19-0
PubChem: 17396357
ChEBI: 79862
NIKKAJI: J2.794.159A
